a cytidine in rRNA (cpd42963) in ModelSEED biochemistry

Consumed in:
- S-Adenosyl-L-methionine + a cytidine in rRNA <=> S-Adenosyl-homocysteine + H+ + a 5-methylcytidine in rRNA (rxn55065)
- S-Adenosyl-L-methionine + a cytidine in rRNA <=> S-Adenosyl-homocysteine + H+ + an N(4)-methylcytidine in rRNA (rxn55273)